Possible Homo sapiens genes, matched automatically to the figure's text: LRP6, LRP5, APC, TNKS, CTNNB1
Possible Mus musculus genes, matched automatically to the figure's text: Lrp6, Lrp5, Apc, Tnks, Ctnnb1

Caption: Wnt/β-catenin signaling pathway. (A) In absense of Wnt; (B) after binding of Wnt-ligand. APC, adenomatous poyposis coli; CK1, casein kinase1; Dkk, dickkopf; Dvl, disheveled; β-Trcp, beta-transducin repeat containing; GSK3, glycogen synthase kinase 3; LRP 5/6, LDL receptor-related protein 5/6; TCF, T cell factor. From APC: FRP, frizzled related protein; WIF, Wnt inhibitor factor; HDAC, histone deacetylase; Tnks, tankyrases; LEF, lymphoid enhancer-binding fator; PAR, poly (ADP-ribose); TLE, transducin-like enhancer proteins.
Paper: Flavonoids and Wnt/β-Catenin Signaling: Potential Role in Colorectal Cancer Therapies. Nathália G. Amado, et al. Int J Mol Sci. 2014 Jul;15(7):12094-12106. PMC4139831, F1
Pathway figure: Wnt/Beta-catenin signaling pathway
